EC 2.7.1.107: diacylglycerol kinase (ATP)

Reaction catalysed:
- a 1,2-diacyl-sn-glycerol + ATP = a 1,2-diacyl-sn-glycero-3-phosphate + ADP + H(+)
Other names: DGK; diglyceride kinase
Comments:
- Involved in synthesis of membrane phospholipids and the neutral lipid triacylglycerol.
- Activity is stimulated by certain phospholipids.
- In plants and animals the product 1,2-diacyl-sn-glycerol 3-phosphate is an important second messenger. cf. EC 2.7.1.174.
Class: Transferases (EC 2.-.-.-) > Transferring phosphorus-containing groups (EC 2.7.-.-) > Phosphotransferases with an alcohol group as acceptor (EC 2.7.1.-)
Rhea reactions: a 1,2-diacyl-sn-glycerol + ATP = a 1,2-diacyl-sn-glycero-3-phosphate + ADP + H(+) (RHEA:10272)
Cofactors recorded on its proteins: Mg(2+) (38)
Pathways recorded on its proteins:
- Lipid metabolism; glycerolipid metabolism (34)

Swiss-Prot proteins (87 in 54 organisms):
- Arabidopsis thaliana (Mouse-ear cress): DGK1 (Q39017), DGK2 (Q9FFN7), DGK3 (Q8VZG1), DGK4 (Q1PDI2), DGK5 (Q9C5E5), DGK6 (F4JKI3), DGK7 (F4JQ95)
- Bacillus subtilis (strain 168): dagK (O31502)
- Bos taurus (Bovine): DGKA (A0JN54)
- Caenorhabditis elegans: dgk-3 (Q03603), dgk-5 (Q10024)
- Danio rerio (Zebrafish) (Brachydanio rerio): agk (Q7ZW00)
- Dictyostelium discoideum (Social amoeba): dgkA (P34125)
- Drosophila ananassae (Fruit fly): GF18176 (B3LXF2)
- Drosophila erecta (Fruit fly): GG14241 (B3NYS4)
- Drosophila grimshawi (Hawaiian fruit fly) (Idiomyia grimshawi): GH18973 (B4JHJ7)
- Drosophila melanogaster (Fruit fly): Dgk (Q01583), rdgA (Q09103), CG34384 (A8JQ65)
- Drosophila mojavensis (Fruit fly): GI24133 (B4K6T8)
- Drosophila sechellia (Fruit fly): GM10981 (B4I4Y1)
- Drosophila simulans (Fruit fly): GD19954 (B4R0A5)
- Drosophila yakuba (Fruit fly): GE24946 (B4PRE2)
- Escherichia coli (strain K12): dgkA (P0ABN1)
- Escherichia coli O157:H7: dgkA (P0ABN3)
- Escherichia coli O6:H1 (strain CFT073 / ATCC 700928 / UPEC): dgkA (P0ABN2)
- Haemophilus influenzae (strain ATCC 51907 / DSM 11121 / KW20 / Rd): dgkA (P44424)
- Helicobacter pylori (strain ATCC 700392 / 26695) (Campylobacter pylori): dgkA (P56411)
- Helicobacter pylori (strain J99 / ATCC 700824) (Campylobacter pylori J99): dgkA (Q9ZLE0)
- Homo sapiens (Human): AGK (Q53H12), DGKA (P23743), DGKB (Q9Y6T7), DGKD (Q16760), DGKE (P52429), DGKG (P49619), DGKH (Q86XP1), DGKI (O75912), DGKK (Q5KSL6), DGKQ (P52824), DGKZ (Q13574)
- Mesocricetus auratus (Golden hamster): DGKH (Q64398)
- Mus musculus (Mouse): Agk (Q9ESW4), Dgka (O88673), Dgkb (Q6NS52), Dgkd (E9PUQ8), Dgke (Q9R1C6), Dgkg (Q91WG7), Dgkh (D3YXJ0), Dgki (D3YWQ0), Dgkq (Q6P5E8), Dgkz (Q80UP3)
- Mycobacterium tuberculosis (strain ATCC 25618 / H37Rv): dagK (P9WP29)
- Mycobacterium tuberculosis (strain CDC 1551 / Oshkosh): dagK (P9WP28)
- Oryza sativa subsp. japonica (Rice): DGK1 (Q7XQT2)
- Pongo abelii (Sumatran orangutan) (Pongo pygmaeus abelii): AGK (Q5RED7)
- Pseudomonas aeruginosa (strain ATCC 15692 / DSM 22644 / CIP 104116 / JCM 14847 / LMG 12228 / 1C / PRS 101 / PAO1): dgkA (Q9HY23)
- Rattus norvegicus (Rat): Dgka (P51556), Dgkb (P49621), Dgkg (P49620), Dgki (F1MAB7), Dgkq (D3ZEY4), Dgkz (O08560)
- Rhizobium meliloti (strain 1021) (Ensifer meliloti) (Sinorhizobium meliloti): dgkA (Q06119)
- Shigella flexneri: dgkA (P0ABN4)
- Sinorhizobium sp: dgkA (P29945)
- Staphylococcus aureus (strain COL): dagK (Q5HEM4)
- Staphylococcus aureus (strain JH1): dagK (A6U302)
- Staphylococcus aureus (strain JH9): dagK (A5IU64)
- Staphylococcus aureus (strain MRSA252): dagK (Q6GFF9)
- Staphylococcus aureus (strain MSSA476): dagK (Q6G835)
- Staphylococcus aureus (strain MW2): dagK (Q7A0H3)
- Staphylococcus aureus (strain Mu3 / ATCC 700698): dagK (A7X424)
- Staphylococcus aureus (strain Mu50 / ATCC 700699): dagK (Q99SY8)
- Staphylococcus aureus (strain N315): dagK (Q7A4Q8)
- Staphylococcus aureus (strain NCTC 8325 / PS 47): dagK (Q2FWZ2)
- Staphylococcus aureus (strain Newman): dagK (A6QIC6)
- Staphylococcus aureus (strain USA300 / TCH1516): dagK (A8Z2R1)
- Staphylococcus aureus (strain USA300): dagK (Q2FFJ7)
- Staphylococcus aureus (strain bovine RF122 / ET3-1): dagK (Q2YU29)
- Staphylococcus carnosus (strain TM300): dagK (B9DMT6)
- Staphylococcus epidermidis (strain ATCC 12228 / FDA PCI 1200): dagK (Q8CRU5)
- Staphylococcus epidermidis (strain ATCC 35984 / DSM 28319 / BCRC 17069 / CCUG 31568 / BM 3577 / RP62A): dagK (Q5HN36)
- Staphylococcus haemolyticus (strain JCSC1435): dagK (Q4L7L1)
- Staphylococcus saprophyticus subsp. saprophyticus (strain ATCC 15305 / DSM 20229 / NCIMB 8711 / NCTC 7292 / S-41): dagK (Q49YU2)
- Sus scrofa (Pig): DGKA (P20192)
- Synechocystis sp. (strain ATCC 27184 / PCC 6803 / Kazusa): dgkA (Q55143)
- Xenopus laevis (African clawed frog): agk (Q7ZYJ3)
